Text mining of the figure suggests these Homo sapiens genes: IL33, TSLP, COPD

Caption: A model of the spectrum of IL-33 effects on tissue during beneficial and pathologic immune responses, with IL-33 cellular pools increasing from left to right. (Homeostasis, Blue) IL-33 is present in a restricted subset of cells and cooperates with unknown signals to maintain tissue integrity, limit excess inflammation and promote tissue adaptation to remodeling and other physiologic stressors. (Amplification, Purple) During acute tissue injury and damage, IL-33 synergizes with other epithelial cytokines and lymphokines to promote tissue homeostasis and repair (stroke, myocardial infarction, wounding). Helminths elicit similar responses. With repetitive tissue damage, IL-33 pools increase, regulatory mechanisms are suppressed, inflammation is amplified and fibrosis ensues (sclerosis, cirrhosis, allergic disease). (Conversion, Red) Generation of IL-12 and other inflammatory signals promotes IL-33 signaling on inflammatory cells that are normally unresponsive, while repressing type 2-associated responses. Activation of this pathway promotes beneficial responses to infection and possibly vaccination, and may support anti-cancer immune responses in certain settings. With chronic unresolved inflammation, however, tissue IL-33 increases and ultimately contributes to tissue damage (COPD, autoimmune diseases).
Paper: Interleukin-33 in tissue homeostasis, injury and inflammation. Ari B. Molofsky, et al. Immunity. ;42(6):1005-1019. PMC4471869, F3
Pathway figure: Interleukin-33 in tissue homeostasis, injury and inflammation
